Mapk3 (MGI:MGI:1346859)
Organism: Mus musculus
Type: Gene Ontology causal activity model

Annotated activities:
- Mapk3 has MAP kinase activity [PMID 11841548, PMID 26375174]
- Mapk3 acts causally upstream of or within thymus development [PMID 18952847]
- Mapk3 acts causally upstream of or within Bergmann glial cell differentiation [PMID 24431450]
- Mapk3 acts causally upstream of or within response to exogenous dsRNA (occurs in macrophage) [PMID 12872135]
- Mapk3 acts causally upstream of or within neural crest cell development [PMID 18952847]
- Mapk3 acts causally upstream of or within face development [PMID 18952847]
- Mapk3 acts causally upstream of or within cardiac neural crest cell development involved in heart development [PMID 18952847]
- Mapk3 acts causally upstream of or within cellular response to tumor necrosis factor [PMID 24349514]
- Mapk3 acts causally upstream of or within lipopolysaccharide-mediated signaling pathway (occurs in macrophage) [PMID 12872135]
- Mapk3 acts causally upstream of or within outer ear morphogenesis [PMID 18952847]
- Mapk3 acts causally upstream of or within ERK1 and ERK2 cascade [PMID 19047410]
- Mapk3 acts causally upstream of or within positive regulation of xenophagy (occurs in dendritic cell) [PMID 22033934]
- Mapk3 acts causally upstream of or within phosphorylation [PMID 12223545]
- Mapk3 acts causally upstream of or within signal transduction [PMID 11684667]
- Mapk3 acts causally upstream of or within thyroid gland development [PMID 18952847]
- Mapk3 acts causally upstream of or within cartilage development (results in development of forelimb) [PMID 17644814]
- Mapk3 acts causally upstream of or within DNA damage response [PMID 15383658]
- Mapk3 acts causally upstream of or within regulation of intracellular pH [PMID 26375174]
- Mapk3 acts causally upstream of or within regulation of ossification [PMID 20053668]
- Mapk3 acts causally upstream of or within animal organ morphogenesis [PMID 11684667]
- Mapk3 acts causally upstream of or within lung morphogenesis [PMID 25100655]
- Mapk3 acts causally upstream of or within trachea formation [PMID 25100655]
- Mapk3 acts causally upstream of or within protein phosphorylation [PMID 15383658]
- Mapk3 acts causally upstream of or within response to lipopolysaccharide (occurs in macrophage) [PMID 12872135]
- Mapk3 has phosphotyrosine residue binding [PMID 14636584]
- Mapk3 has protein binding; input Pea15b-ps [PMID 15537391]
- Mapk3 has protein binding; input Metap2 [PMID 15544353]
- Mapk3 has protein binding; input Pxn [PMID 14636584]
- Mapk3 has protein kinase activity [PMID 15383658]
Other statements:
- Mapk3 (located in cytoplasm) [PMID 11726647]
- Mapk3 (located in cytosol (part of osteoclast)) [PMID 22451653]
- Mapk3 (located in nucleus (part of mammary gland)) [PMID 11254359]
- Mapk3 (located in nucleus) [PMID 11726647]